KLF4
Type: protein
Organism: Homo sapiens
Identifier: O43474
Protein name: Krueppel-like factor 4

Targets:
1. KLF4 up-regulates STAT6 (indirect). PMID 22378047
2. KLF4 down-regulates MYOCD (indirect). PMID 21673106
3. KLF4 up-regulates the activity of MEIS2 by binding. PMID 21746878
4. KLF4 up-regulates the activity of PBX1 by binding. PMID 21746878
5. KLF4 down-regulates SRF by binding. PMID 21673106
6. KLF4 increases the expression of HSPA8 by transcriptional regulation (indirect). PMID 18379898
7. KLF4 increases the expression of NPNT by transcriptional regulation (indirect). PMID 23612709
8. KLF4 up-regulates the activity of THBD by transcriptional regulation (indirect). PMID 19661484
9. KLF4 represses the expression of SOD1 by transcriptional regulation (indirect). PMID 23370975
10. KLF4 represses the expression of TNF by transcriptional regulation (indirect). PMID 22378047
11. KLF4 represses the expression of TP53 by transcriptional regulation. PMID 17308127